# RGS19
Organism: Homo sapiens
Identifier: P49795
Protein name: Regulator of G protein signaling 19

Regulation collected from pathway and interaction resources:
1. PRKCA (Protein kinase C alpha type) acts on RGS19 [HINT, HPRD, HPRD-phos, NetworKIN, PhosphoPoint, PhosphoSite, iPTMnet, phosphoELM; PMID 10760275, 10993892, 17570479]
2. CSNK2A1 (Casein kinase II subunit alpha) acts on RGS19 [HPRD, HPRD-phos, PhosphoPoint, PhosphoSite, SIGNOR, iPTMnet, phosphoELM; PMID 10760275, 10993892]
3. CSNK2A2 (Casein kinase II subunit alpha') acts on RGS19 [HINT, HPRD, HPRD-phos, PhosphoPoint, PhosphoSite, SIGNOR, iPTMnet, phosphoELM; PMID 10760275, 10993892]
4. MAPK1 (Mitogen-activated protein kinase 1) activates RGS19 [BEL-Large-Corpus, HPRD, HPRD-phos, PhosphoNetworks, PhosphoPoint, PhosphoSite, SIGNOR, Wang, dbPTM, iPTMnet, phosphoELM; PMID 10993892, 15488168]
5. MAPK3 (Mitogen-activated protein kinase 3) acts on RGS19 [dbPTM; PMID 10993892]
6. MYC (Myc proto-oncogene protein) inhibits RGS19 [SPIKE; PMID 17093053]
7. TGFBR1 (TGF-beta receptor type-1) acts on RGS19 [HPRD, PhosphoPoint; PMID 15761153]
8. Signalling regulators without a cited paper, each acts on RGS19: PRKCB, PRKCD, PRKCE, PRKCG [HPRD, PhosphoSite, phosphoELM]
9. Phosphorylation at Ser24 by CSNK2A2 [HPRD, KEA, PhosphoSite, SIGNOR, phosphoELM; PMID 10760275, 10993892]; CSNK2A1 [HPRD, KEA, PhosphoSite, SIGNOR, phosphoELM; PMID 10760275, 10993892]; PRKCA [HPRD, KEA, PhosphoSite, phosphoELM; PMID 10760275, 10993892]
10. Phosphorylation at Ser151 by MAPK1 [BEL-Large-Corpus, HPRD, KEA, PhosphoNetworks, PhosphoSite, SIGNOR, dbPTM, phosphoELM; PMID 10993892, 15488168]; MAPK3 [dbPTM; PMID 10993892]; CSNK2A2 [HPRD, KEA, PhosphoSite, phosphoELM; PMID 10993892]; CSNK2A1 [HPRD, KEA, PhosphoSite, phosphoELM; PMID 10993892]
11. Phosphorylation at Thr201 by PRKCA [HPRD, KEA, PhosphoSite, phosphoELM; PMID 10993892, 17570479]; PRKCB [HPRD, PhosphoSite, phosphoELM]; PRKCG [HPRD, PhosphoSite, phosphoELM]; PRKCD [HPRD, PhosphoSite, phosphoELM]; PRKCE [HPRD, PhosphoSite, phosphoELM]
12. Binding partners, no direction known: GIPC1 [HINT, HPRD; PMID 11251075, 23145131, 11956658, 14617818, 9770488]; GNAZ [HINT, HPRD, Lit-BM-17; PMID 10906137, 8986788]; OSTM1 [HPRD, Lit-BM-17; PMID 12826607]

Intercellular roles and location: adhesion, cell adhesion, intracellular, plasma membrane, receptor